Identification of microRNA (miRNA) target genes
miRSNP rs188493331: A key player in genetic control of microRNA‐induced pathway activation in hypertrophic scars and keloids. Meiqing Chen, et al. Skin Res Technol. 2024 May;30(5). PMC11057055, F5

The identification of microRNA (miRNA) target genes. (A) A network diagram shows the relationship between miRNA and its target genes. The miRNA is marked as red, the miRNA‐target gene is marked as blue. The larger the square, the higher the score of connectivity. The high‐connectivity‐miRNAs include hsa‐mir‐106a‐5p, hsa‐mir‐106b‐5p, and hsa‐mir‐20a‐5p. (B) A network diagram shows the KEGG analysis between miRNA and signaling pathway. The miRNA is marked as blue and the signaling pathway is marked as orange. The size of the square represents the connectivity. The larger the square, the higher the score of connectivity. The thickness of the line represents the degree of enrichment. The thicker the line, the higher the degree of enrichment. The connectivity of PI3K/Akt and focal adhesion was high, indicating these two signaling pathways were more susceptible to miRNA regulation

Automatic matches of the figure's words to Homo sapiens gene names (unchecked): IGF1, IL10, GJA1, GBE1, SMAD1, CTSK, FOXF1, ITGAV, SMAD4, COL5A1, FOS, ITGB1, SMAD7, CDKN1A, JAG1, MYH10, SNAI2, NREP, PDGFB, RUNX3, SMAD2, NEK2, SMAD3, PAPPA, TOPORS, PPARG, PRKAG2, PHLPP2, PTEN, VPS35, PTGS2, NOTCH1, RUNX2, FGF2, CCND1, STAT3, PLEC, TAC1, TGFBR1, ELN, PDE4A, MMP2, NR2F2, MTOR, MYH9, LAMA3, KLHL7, MAPK1, EGR1, BECN1, HIF1A, DKK3, CXCL12, GNA13, RGMA, COL7A1, WASF2, HGF, PTPRZ1, TGFBR2, RP2, FXR1, COL5A2, WASF3, SCN2A, HDGF, FN1, COL3A1, WNT3A, FBN1, SKI, FGF7, SP1, CXADR, YAP1, THBS1, SPHK2, ZEB2, AGTR2, CXCL8, COL1A2, COL1A1, TFAP2A, TIMP2, ARGLU1, TPM1, TGFB2, ACTC1, TP53, VEGFA, TP63, ABI1, TRAF4, VCAN, ADAMTS2, ACTA2, C1QTNF6, ATP7A, ASPN, EGFR
